Equation: L-threonyl-[receptor-protein] + ATP = O-phospho-L-threonyl-[receptor-protein] + ADP + H(+)
Left side:
- L-threonyl-[receptor-protein]: GENERIC:11024; reactive part L-threonine residue (CHEBI:30013)
- ATP [ATP(4−)]: CHEBI:30616; formula C10H12N5O13P3, charge -4; SMILES Nc1ncnc2c1ncn2[C@@H]1O[C@H](COP(=O)([O-])OP(=O)([O-])OP(=O)([O-])[O-])[C@@H](O)[C@H]1O
Right side:
- O-phospho-L-threonyl-[receptor-protein]: GENERIC:11025; reactive part O-phospho-L-threonine residue (CHEBI:61977)
- ADP [ADP(3−)]: CHEBI:456216; formula C10H12N5O10P2, charge -3; SMILES Nc1ncnc2c1ncn2[C@@H]1O[C@H](COP(=O)([O-])OP(=O)([O-])[O-])[C@@H](O)[C@H]1O
- H(+) [hydron]: CHEBI:15378; formula H, charge 1; SMILES [H+]
Reaction SMILES (left to right): *N[C@H](C(*)=O)[C@@H](C)O.NC1=NC=NC2=C1N=CN2[C@@H]1O[C@H](COP(=O)([O-])OP(=O)([O-])OP(=O)([O-])[O-])[C@@H](O)[C@H]1O>>*N[C@H](C(*)=O)[C@@H](C)OP(=O)([O-])[O-].NC1=NC=NC2=C1N=CN2[C@@H]1O[C@H](COP(=O)([O-])OP(=O)([O-])[O-])[C@@H](O)[C@H]1O.[H+]
Status: approved, chemically balanced.

Enzymes curated in Swiss-Prot (55 proteins, 12 organisms):
- Homo sapiens (Human): BMPR1B (O00238; physiological direction left-to-right; by similarity); ACVR2A (P27037; physiological direction left-to-right; experimental; PMID:25368322); BMPR1A (P36894); ACVR1B (P36896); TGFBR1 (P36897); ACVRL1 (P37023); TGFBR2 (P37173); ACVR1 (Q04771); ACVR2B (Q13705); BMPR2 (Q13873); AMHR2 (Q16671); ACVR1C (Q8NER5)
- Mus musculus (Mouse): Bmpr2 (O35607); Acvr2a (P27038; physiological direction left-to-right; experimental; PMID:8395525); Acvr2b (P27040); Bmpr1a (P36895); Bmpr1b (P36898; physiological direction left-to-right; curator inference; PMID:14523231); Acvr1 (P37172); Acvr1b (Q61271); Acvrl1 (Q61288); Tgfbr2 (Q62312); Tgfbr1 (Q64729); Acvr1c (Q8K348); Amhr2 (Q8K592)
- Bos taurus (Bovine): TGFBR1 (O46680); ACVR1 (Q28041); ACVR2A (Q28043; physiological direction left-to-right; by similarity); ACVR2B (Q95126)
- Caenorhabditis elegans: daf-1 (P20792); daf-4 (P50488); sma-6 (Q09488)
- Drosophila melanogaster (Fruit fly): put (Q24468; by sequence model)
- Gallus gallus (Chicken): BMPR1B (Q05438; physiological direction left-to-right; by similarity); ACVR2A (Q90669; physiological direction left-to-right; by similarity); ACVR2B (Q90670); TGFBR2 (Q90999); ACVR1 (Q90ZK6)
- Oryctolagus cuniculus (Rabbit): AMHR2 (Q28616)
- Ovis aries (Sheep): ACVR2A (Q28560; physiological direction left-to-right; by similarity)
- Pongo abelii (Sumatran orangutan) (Pongo pygmaeus abelii): ACVRL1 (Q5RAN0)
- Rattus norvegicus (Rat): Tgfbr2 (P38438); Acvr2a (P38444; physiological direction left-to-right; by similarity); Acvr2b (P38445); Acvr1c (P70539); Acvr1 (P80201); Acvr1b (P80202); Acvrl1 (P80203); Tgfbr1 (P80204); Amhr2 (Q62893); Bmpr1a (Q78EA7)
- Sus scrofa (Pig): TGFBR2 (P38551); TGFBR1 (Q5CD18); ACVR2B (Q66T47)
- Xenopus laevis (African clawed frog): acvr2a (P27039; physiological direction left-to-right; by similarity); acvr2b (P27041)

Literature: PMID:9153220, PMID:10733523, PMID:8047140

Enzyme classification: EC 2.7.11.30, receptor protein serine/threonine kinase
Rhea entry RHEA:44880.
